CYT2 (SGD:S000001570)
GO-CAM causal activity model. Organism: Saccharomyces cerevisiae S288C.

Annotated activities:
- CYT2 has holocytochrome-c synthase activity [PMID 1499554]
- CYT2 acts in cytochrome c-heme linkage [PMID 1499554]
Other statements:
- CYT2 (located in mitochondrial intermembrane space) [PMID 7559417]
- CYT2 (located in mitochondrion) [PMID 16823961]